Organism: Bacillus mycoides (strain KBAB4) (Bacillus weihenstephanensis)

Sub-pathway: protein N(6)-(lipoyl)lysine from octanoyl-[acyl-carrier-protein]
Member: Lipoyl synthase, gene lipA (BcerKBAB4_4796), UniProt A9VNX6, EC 2.8.1.8
  [[Fe-S] cluster scaffold protein carrying a second [4Fe-4S](2+) cluster] + N(6)-octanoyl-L-lysyl-[protein] + 2 oxidized [2Fe-2S]-[ferredoxin] + 2 S-adenosyl-L-methionine + 4 H(+) = [[Fe-S] cluster scaffold protein] + N(6)-[(R)-dihydrolipoyl]-L-lysyl-[protein] + 4 Fe(3+) + 2 hydrogen sulfide + 2 5'-deoxyadenosine + 2 L-methionine + 2 reduced [2Fe-2S]-[ferredoxin] [RHEA:16585]
  Cofactors: [4Fe-4S] cluster
  Location: Cytoplasm
  Evidence for the pathway: by sequence model

Pathway: protein lipoylation via endogenous pathway (protein modification) in Bacillus mycoides (strain KBAB4) (Bacillus weihenstephanensis).
